Pathway figure: Schematic model of the interactions of MT-3 and its implication on the biological functions of MT-3
Paper: New Proteins Found Interacting with Brain Metallothionein-3 Are Linked to Secretion. Issam El Ghazi, et al. Int J Alzheimers Dis. 2011;2011:208634. PMC3014675, F3
Automatic matches of the figure's words to Homo sapiens gene names (unchecked): EXOC8, DPYSL2, YWHAZ, MT3, YWHAQ

Caption: Schematic model of the interactions of MT-3 and its implication on the biological functions of MT-3. The hypothetical model describes the process of secretion of MT-3, from the astrocytes into the extracellular milieu, through its interaction with Rab3A, 14-3-3 zeta, Exo84p (Left panel). The uptake of MT-3 into the neurons and their growth regulation: uptake is facilitated through the interaction with the plasminogen (PGn) and enolase (either, αγ or γγ). Once inside the neurons, MT-3 protects the neurons from the extension and the outgrowth through its interaction with DRP-2. In Alzheimer's disease, oxidative stress alters several proteins involved in the interaction with MT-3, therefore potentially affecting the pathway of secretion and/or the uptake.
